A biosynthetic gene cluster
Organism: Streptomyces scabiei 87.22 (NCBI taxon 680198)
Biosynthetic class: NRPS, Type I
Locus: FN554889.1, positions 9541287-9571306
Annotation: completeness unknown, quality questionable.

Genes, in cluster order
- SCAB_85431 (CBG75488.1): putative ABC transport system integral membrane component. predicted role: transport
- SCAB_85441 (CBG75489.1): putative ABC-transport system ATP-binding component. predicted role: transport
- SCAB_85451 (CBG75490.1): putative secreted siderophore-binding lipoprotein (transport system associated). predicted role: transport
- SCAB_85461 (CBG75491.1): putative MbtH homolog. predicted role: biosynthetic, additional
- SCAB_85471 (CBG75492.1): putative NRPS/siderophore biosynthesis protein. predicted role: biosynthetic; domain order AMP-binding - nMT - PCP - Condensation_DCL - AMP-binding - PCP - Cglyc - AMP-binding - nMT - PCP - Condensation_LCL - AMP-binding - PCP - Condensation_LCL - AMP-binding - PCP - Epimerization - TIGR01720
- SCAB_85481 (CBG75493.1): putative siderophore transport system integral membrane component, FecCD family. predicted role: transport
- SCAB_85491 (CBG75494.1): putative siderophore transport system integral membrane component, FecCD family. predicted role: transport
- SCAB_85501 (CBG75495.1): putative siderophore transport system ATP-binding component. predicted role: transport
- SCAB_85511 (CBG75496.1): putative formyltransferase. predicted role: biosynthetic, additional
- SCAB_85521 (CBG75497.1): putative peptide N-oxygenase. predicted role: biosynthetic; domains Orn_monoox

Assembly line
Modules named Unk have no recorded position, so they may be out of order or listed twice.
Module Unk01 on SCAB_85471 (NRPS type1): adenylation selecting ornithine
Module Unk02 on SCAB_85471 (NRPS type1): adenylation selecting serine
Module Unk03 on SCAB_85471 (NRPS type1): adenylation selecting ornithine
Module Unk04 on SCAB_85471 (NRPS type1): adenylation selecting ornithine
Module Unk05 on SCAB_85471 (NRPS type1): adenylation selecting ornithine

References: PMID 23752895

This cluster makes scabichelin (MIBiG BGC0000423).

Compounds
- scabichelin: C26H49N9O10, 647.3602 Da; SMILES CN[C@@H](CCCN(O)C=O)C(=O)N[C@@H](CO)C(=O)N(O)CCC[C@H](NC)C(=O)N[C@@H](CCCN)C(=O)N[C@@H]1CCCN(O)C1=O; bioactivity: siderophore; database ids npatlas:NPA08731